(R)-adrenaline(out) = (R)-adrenaline(in)
Rhea reaction RHEA:73875

Left side:
- (R)-adrenaline [(R)-adrenaline(1+)] (outside): CHEBI:71406; formula C9H14NO3, charge 1; SMILES C[NH2+]C[C@H](O)c1ccc(O)c(O)c1
Right side:
- (R)-adrenaline [(R)-adrenaline(1+)] (inside): CHEBI:71406; formula C9H14NO3, charge 1; SMILES C[NH2+]C[C@H](O)c1ccc(O)c(O)c1
Reaction SMILES (left to right): C[NH2+]C[C@H](O)C1=CC(O)=C(O)C=C1>>C[NH2+]C[C@H](O)C1=CC(O)=C(O)C=C1
Status: approved, transport across a membrane, chemically balanced.
Cross-references: Reactome R-HSA-727740.3; Reactome R-HSA-727768.3

Enzymes curated in Swiss-Prot (17 proteins, 7 organisms):
- Homo sapiens (Human): SLC22A2, Solute carrier family 22 member 2 (O15244; experimental; PMID:16581093); SLC22A1, Solute carrier family 22 member 1 (O15245; experimental; PMID:35469921); SLC22A3, Solute carrier family 22 member 3 (O75751; experimental; PMID:10196521, PMID:16581093, PMID:20858707); SLC29A4, Equilibrative nucleoside transporter 4 (Q7RTT9; experimental; PMID:15448143, PMID:20858707)
- Mus musculus (Mouse): Slc22a1, Solute carrier family 22 member 1 (O08966; experimental; PMID:35469921); Slc22a2, Solute carrier family 22 member 2 (O70577; by similarity); Slc29a4, Equilibrative nucleoside transporter 4 (Q8R139; by similarity); Slc22a3, Solute carrier family 22 member 3 (Q9WTW5; by similarity)
- Rattus norvegicus (Rat): Slc22a3, Solute carrier family 22 member 3 (O88446; experimental; PMID:16581093); Slc22a1, Solute carrier family 22 member 1 (Q63089; experimental; PMID:16581093); Slc22a2, Solute carrier family 22 member 2 (Q9R0W2; experimental; PMID:16581093, PMID:9812985)
- Bos taurus (Bovine): SLC22A1, Solute carrier family 22 member 1 (A7MBE0; by similarity)
- Oryctolagus cuniculus (Rabbit): SLC22A1, Solute carrier family 22 member 1 (O77504; by similarity); SLC22A2, Solute carrier family 22 member 2 (Q8MJI6; by similarity)
- Pongo abelii (Sumatran orangutan) (Pongo pygmaeus abelii): SLC22A2, Solute carrier family 22 member 2 (Q5R5H7; by similarity)
- Sus scrofa (Pig): SLC22A2, Solute carrier family 22 member 2 (O02713; by similarity); SLC22A1, Solute carrier family 22 member 1 (Q863T6; by similarity)

Literature: PMID:16581093
